# 3-octaprenyl-4-hydroxybenzoate carboxy-lyase (ubiD, b3843, UniProt P0AAB4); also called Polyprenyl p-hydroxybenzoate decarboxylase

Organism: Escherichia coli K-12 MG1655
EC: 4.1.1.98
Location: Cell membrane; Peripheral membrane protein (Probable)
General function: Involved in carboxy-lyase activity
Specific function: Catalyzes the decarboxylation of 3-octaprenyl-4-hydroxy benzoate to 2-octaprenylphenol

## Reactions
2-Polyprenylphenol + Carbon dioxide + 4-Hydroxy-3-polyprenylbenzoate <=> 4-Hydroxy-3-polyprenylbenzoate + 2-Polyprenylphenol

## Pathways
Secondary Metabolites: Ubiquinol biosynthesis (PW000981); Secondary Metabolites: Ubiquinol biosynthesis 2 (PW002036); Metabolic pathways (eco01100); Ubiquinone and other terpenoid-quinone biosynthesis (ec00130)

## Metabolites
2-Octaprenylphenol; 2-Polyprenylphenol; 3-Octaprenyl-4-hydroxybenzoate; 4-Hydroxy-3-polyprenylbenzoate; Carbon dioxide; Hydrogen ion

## Gene Ontology
Component: cell part; membrane; plasma membrane
Function: carbon-carbon lyase activity; carboxy-lyase activity; catalytic activity; lyase activity
Process: cellular metabolic process; coenzyme metabolic process; cofactor metabolic process; metabolic process; oxidoreduction coenzyme metabolic process; ubiquinone biosynthetic process; ubiquinone metabolic process

## References
PMID 1584020, PMID 9278503, PMID 1379743, PMID 16738553, PMID 782527, PMID 11029449